Category: Triplet repeat expansion
Organism: Homo sapiens
Source: UniProt keyword, keyword

Members (33):
1. AFF2, AR, ARID1B, ARX, ASPN, ATN1, ATXN1, ATXN2, ATXN3, ATXN7, ATXN8, CACNA1A, CACNA1D, FGF14, FOXL2, FXN, HOXD13, HTT, IRF2BPL, JPH3, MED15, NOTCH2NLC, NOTCH4, PABPN1, PHOX2B, PRDM12, RAI1, RPL14, TBP, THAP11, ZFHX3, ZIC3, ZNF713